N-Methyl-(R,S)-tetrahydrobenzylisoquinoline
KEGG compound C05314
Also called: N-Methyl-(RS)-1-benzyl-1,2,3,4-tetrahydroisoquinoline

Properties:
Formula: C17H19N
Exact mass: 237.1518
Mol weight: 237.34

Reactions:
S-Adenosyl-L-methionine + (R,S)-Tetrahydrobenzylisoquinoline <=> S-Adenosyl-L-homocysteine + N-Methyl-(R,S)-tetrahydrobenzylisoquinoline + H+ (R04713, EC 2.1.1.115)

Cross-references:
PubChem: 7696
ChEBI: 15979
NIKKAJI: J2.755.456C
